icatibant
Mus musculus, Comparative Toxicogenomics Database, MeSH C065679

Interactions in context:
- icatibant binds to and results in decreased activity of BDKRB2 protein (PMID 24975837)
- icatibant inhibits the reaction [KNG1 protein modified form binds to BDKRB2 protein] (PMID 30685357)

Effects on cell and tissue processes:
- icatibant inhibits the reaction [Spider Venoms results in increased behavioral response to pain], in Foot (PMID 30261224)
- icatibant inhibits the reaction [Cisplatin affects creatinine metabolic process], in Serum (PMID 24975837)
- icatibant inhibits the reaction [[[Trichloroethylene co-treated with Freund's Adjuvant] results in increased positive regulation of hypersensitivity] which results in increased expression of IL1B mRNA], in Liver, Kupffer Cells, Cells, Cultured (PMID 30685357)
- icatibant inhibits the reaction [[[Trichloroethylene co-treated with Freund's Adjuvant] results in increased positive regulation of hypersensitivity] which results in increased expression of IL1B protein], in Liver (PMID 30685357)
- icatibant inhibits the reaction [[[Trichloroethylene co-treated with Freund's Adjuvant] results in increased positive regulation of hypersensitivity] which results in increased expression of IL6 mRNA], in Liver, Kupffer Cells, Cells, Cultured (PMID 30685357)
- icatibant inhibits the reaction [[[Trichloroethylene co-treated with Freund's Adjuvant] results in increased positive regulation of hypersensitivity] which results in increased expression of IL6 protein], in Liver (PMID 30685357)
- icatibant inhibits the reaction [[[Trichloroethylene co-treated with Freund's Adjuvant] results in increased positive regulation of hypersensitivity] which results in increased expression of TNF mRNA], in Liver, Kupffer Cells, Cells, Cultured (PMID 30685357)
- icatibant inhibits the reaction [[[Trichloroethylene co-treated with Freund's Adjuvant] results in increased positive regulation of hypersensitivity] which results in increased expression of TNF protein], in Liver (PMID 30685357)
- icatibant inhibits the reaction [[[Trichloroethylene co-treated with Freund's Adjuvant] results in increased positive regulation of hypersensitivity] which results in increased phosphorylation of MAPK1 protein], in Liver (PMID 30685357)
- icatibant inhibits the reaction [[[Trichloroethylene co-treated with Freund's Adjuvant] results in increased positive regulation of hypersensitivity] which results in increased phosphorylation of MAPK1 protein], in Liver, Kupffer Cells, Cells, Cultured (PMID 30685357)
- icatibant inhibits the reaction [[[Trichloroethylene co-treated with Freund's Adjuvant] results in increased positive regulation of hypersensitivity] which results in increased phosphorylation of MAPK3 protein], in Liver (PMID 30685357)
- icatibant inhibits the reaction [[[Trichloroethylene co-treated with Freund's Adjuvant] results in increased positive regulation of hypersensitivity] which results in increased phosphorylation of MAPK3 protein], in Liver, Kupffer Cells, Cells, Cultured (PMID 30685357)
- icatibant inhibits the reaction [[[Trichloroethylene co-treated with Freund's Adjuvant] results in increased positive regulation of hypersensitivity] which results in increased phosphorylation of MAPK8 protein], in Liver (PMID 30685357)
- icatibant inhibits the reaction [[[Trichloroethylene co-treated with Freund's Adjuvant] results in increased positive regulation of hypersensitivity] which results in increased phosphorylation of MAPK8 protein], in Liver, Kupffer Cells, Cells, Cultured (PMID 30685357)
- icatibant inhibits the reaction [[[Trichloroethylene co-treated with Freund's Adjuvant] results in increased positive regulation of hypersensitivity] which results in increased phosphorylation of MAPK9 protein], in Liver (PMID 30685357)
- icatibant inhibits the reaction [[[Trichloroethylene co-treated with Freund's Adjuvant] results in increased positive regulation of hypersensitivity] which results in increased phosphorylation of MAPK9 protein], in Liver, Kupffer Cells, Cells, Cultured (PMID 30685357)
- icatibant inhibits the reaction [[[Trichloroethylene co-treated with Freund's Adjuvant] results in increased positive regulation of hypersensitivity] which results in increased phosphorylation of STAT3 protein], in Liver (PMID 30685357)
- icatibant inhibits the reaction [[[Trichloroethylene co-treated with Freund's Adjuvant] results in increased positive regulation of hypersensitivity] which results in increased positive regulation of p38MAPK cascade], in Liver, Kupffer Cells, Cells, Cultured (PMID 30685357)
- [Trichloroethylene co-treated with Freund's Adjuvant co-treated with icatibant] results in increased positive regulation of hypersensitivity, in Skin (PMID 30685357)
- [[Trichloroethylene co-treated with Freund's Adjuvant co-treated with icatibant] results in increased positive regulation of hypersensitivity] which results in increased expression of BDKRB2 protein, in Skin (PMID 30685357)
- [[Trichloroethylene co-treated with Freund's Adjuvant co-treated with icatibant] results in increased positive regulation of hypersensitivity] which results in increased expression of IL1B mRNA, in Liver, Kupffer Cells, Cells, Cultured (PMID 30685357)
- [[Trichloroethylene co-treated with Freund's Adjuvant co-treated with icatibant] results in increased positive regulation of hypersensitivity] which results in increased expression of IL6 mRNA, in Liver, Kupffer Cells, Cells, Cultured (PMID 30685357)
- [[Trichloroethylene co-treated with Freund's Adjuvant co-treated with icatibant] results in increased positive regulation of hypersensitivity] which results in increased secretion of KNG1 protein modified form, in Skin (PMID 30685357)
- icatibant inhibits the reaction [Cisplatin affects urate metabolic process], in Blood (PMID 24975837)
